Reaction: H2O + Phenylthioacetate <-> Phenol + Thioacetate (SABIO-RK)
MetaNetX Reaction: MNXR129831

Lactobacillus casei: carboxylesterase (EC 3.1.1.1), Q8KT44. Source: Intracellular esterase from Lactobacillus casei LILA: nucleotide sequencing, purification, and characterization (PMID 12741535).
  - Phenylthioacetate + H2O => Thioacetate + Phenol; recombinant; pH 5.5, 25 °C; Vmax 7.5e-05 mol s^-1 g^-1, Km(Phenylthioacetate) 0.00042 M, Vmax/Km(Phenylthioacetate) 0.1833 l g^-1 s^-1, concentration(Phenylthioacetate) 0.001 to 0.3 M, concentration(unknown compound) 0.00017 to 0.0022 mg/ml
Lactobacillus casei: arylesterase (EC 3.1.1.2), Q7WZT5. Source: Nucleotide sequencing, purification, and biochemical properties of an arylesterase from Lactobacillus casei LILA (PMID 12939078).
  - Phenylthioacetate + H2O => Phenol + Thioacetate; recombinant; pH 7.5, 35 °C; Km(Phenylthioacetate) 0.0055 M, Vmax/Km(Phenylthioacetate) 0.55 l g^-1 s^-1, concentration(unknown compound) 6.4e-05 to 0.003 mg/ml, concentration(Phenylthioacetate) 0.001 to 0.3 M, Vmax 0.003 mol s^-1 g^-1
Lactobacillus helveticus: arylesterase (EC 3.1.1.2), estA (Q9LAH7). Source: Nucleotide sequencing, purification, and biochemical properties of an arylesterase from Lactobacillus casei LILA (PMID 12939078).
  - H2O + Phenylthioacetate => Phenol + Thioacetate; recombinant; pH 7.5, 30 °C; Vmax/Km(Phenylthioacetate) 0.6833 l g^-1 s^-1, concentration(unknown compound) 6.4e-05 to 0.003 mg/ml, concentration(Phenylthioacetate) 0.001 to 0.3 M, Km(Phenylthioacetate) 0.0078 M, Vmax 0.005333 mol s^-1 g^-1
Lactococcus lactis subsp. cremoris: carboxylesterase (EC 3.1.1.1), estA (A2RMI9). Source: Intracellular esterase from Lactobacillus casei LILA: nucleotide sequencing, purification, and characterization (PMID 12741535).
  - H2O + Phenylthioacetate => Phenol + Thioacetate; recombinant; pH 7.5, 30 °C; Vmax/Km(Phenylthioacetate) 0.01133 l g^-1 s^-1, Km(Phenylthioacetate) 0.013 M, concentration(Phenylthioacetate) 0.001 to 0.3 M, Vmax 0.0001467 mol s^-1 g^-1, concentration(unknown compound) 0.00017 to 0.0022 mg/ml